DPF1 (D4, zinc and double PHD fingers family 1)
Signalling relations curated in SPIKE. Organism: Homo sapiens.

- Interacts with: RPN1 (IP) [PMID 16169070, 16713569]